Pathway figure: Hippo Signaling Pathway in Cancer: A Cell Cycle Perspective
Paper: The Hippo Signaling Pathway in Cancer: A Cell Cycle Perspective. Yi Xiao, et al. Cancers (Basel). 2021 Dec;13(24):6214. PMC8699626, F2
Candidate Homo sapiens genes, from OCR of the figure and alias matching: PLK1, LATS1, AJUBA, MST1, CDK1, SAV1, CDK2, NF2, CDK6, CDK4, MCM3, MCM5, MCM4, MCM7, MCM6, MCM2, LATS2

Caption: The mammalian Hippo pathway in cell cycle control. (A) The regulation of the cell cycle machinery by the Hippo pathway. The intra-cell cycle regulation is indicated by black arrows, and the regulation of Hippo pathway on the cell cycle elements is shown in blue arrows. Without the mitogenic signal, the cells enter the quiescent state, G0. With the stimulation of the mitogenic signal, the cells enter the G1 and continue the cell cycle progression. In G1, Cyclin D-CDK4/6 and Cyclin E-CDK2 phosphorylate pRb to dissociate it from E2F. Activated E2F transcribes cell cycle-related genes and facilitates the passing through of the cells to the R point. The INK4 family inhibits the activity of Cyclin D-CDK4/6. The Cip/Kip family suppresses both Cyclin D-CDK4/6 and Cyclin E-CDK2. Cyclin E-CDK2 and Cyclin A-CDK2 are required to initiate DNA synthesis and control DNA replication during the S phase. In G2, Cyclin A-CDK1, together with Cdc25 and PLK1, activates Cyclin B-CDK1 for mitotic entry. Cyclin B-CDK1, PLK1, and Aurora A/B are the key kinases for mitosis. The Hippo components are highly involved in regulating the activities of CDKs, CDK inhibitors, DNA synthesis factors, and other cell cycle kinases as well as phosphatases to control cell cycle progression, as illustrated by the blue sharp arrows (activation) and blue blunt arrows (inhibition). (B) The regulation of the cell cycle checkpoints by the Hippo pathway. As indicated in A, there are tetraploidy checkpoints in G1, spindle assembly checkpoints in mitosis, and DNA damage checkpoints throughout the cell cycle. The cell cycle checkpoints monitor the order and accuracy of the cell cycle, and the Hippo pathway components can strengthen (sharp arrow) or weaken (blunt arrow) the checkpoints to regulate the cell cycle process.
